Reaction: D-Phenylalanine <-> D-Phenylalanine (SABIO-RK)

Homo sapiens: enzyme, SLC7A5 (Q01650), SLC3A2 (P08195). Source: Human L-type amino acid transporter 1 (LAT1): characterization of function and expression in tumor cell lines (PMID 11557028).
  - D-Phenylalanine => D-Phenylalanine; tissue teratocarcinoma cell; rate law Michaelis-Menten; recombinant; pH 7.4; Km(D-Phenylalanine) 0.000121 M, concentration(D-Phenylalanine) 1e-06 to 0.0003 M